benzanthracene-10,11-dihydrodiol
Homo sapiens, Comparative Toxicogenomics Database, MeSH C021627

Effects on cell and tissue processes:
- [[Carbon Monoxide results in decreased xenobiotic catabolic process] which results in decreased metabolism of benz(a)anthracene] which results in decreased chemical synthesis of benzanthracene-10,11-dihydrodiol, in Bone Marrow, Cells, Cultured (PMID 8620577)
- [[Piperonyl Butoxide results in decreased xenobiotic catabolic process] which results in decreased metabolism of benz(a)anthracene] which results in decreased chemical synthesis of benzanthracene-10,11-dihydrodiol, in Bone Marrow, Cells, Cultured (PMID 8620577)
